Reaction class: C2c-C5a:N2a+*-*+O5a:C1b+C6a-C1b+C6a
KEGG reaction class RC03275 (atom-type changes at the reaction centre, the different atoms and the matched atoms)

## Substrate-product pairs
  Oxaloacetate / Iminoaspartate
  2-Oxobutanoate / 2-Iminobutanoate
  2-Dehydro-3-deoxy-D-gluconate / (4S,5R)-4,5,6-Trihydroxy-2-iminohexanoate
  5-Guanidino-2-oxopentanoate / Iminoarginine

## Reactions
  (4S,5R)-4,5,6-Trihydroxy-2-iminohexanoate + H2O <=> 2-Dehydro-3-deoxy-D-gluconate + Ammonia (R10775)
  Iminoarginine + H2O <=> 5-Guanidino-2-oxopentanoate + Ammonia (R11017)
  2-Iminobutanoate + H2O <=> 2-Oxobutanoate + Ammonia (R11098)
  Iminoaspartate + H2O <=> Oxaloacetate + Ammonia (R13023)

## Orthologs
  2-iminobutanoate/2-iminopropanoate deaminase [EC:3.5.99.10] (K09022)
